# Alprenolol hydrochloride (JP19/USAN)
KEGG drug D01182
Also called: Regletin (TN)

Properties
- Formula: C15H23NO2. HCl
- Exact mass: 285.1496
- Mol weight: 285.81

Efficacy
- Antiarrhythmic, beta-Adrenergic receptor antagonist

Targets
- ADRB

Pathways of the targets
- Neuroactive ligand-receptor interaction (hsa04080)
- Adrenergic signaling in cardiomyocytes (hsa04261)

Metabolism
- Enzyme: CYP2D6

Class
- Cardiovascular agent
- DG01466  Adrenergic receptor antagonist
- DG01464  beta-Adrenergic receptor antagonist (Beta blocker)
- DG01653  Antiarrhythmics
- DG01806  Class II antiarrhythmic agent
- Metabolizing enzyme substrate
- DG01644  CYP2D6 substrate

Classification
- Anatomical Therapeutic Chemical (ATC) classification > C CARDIOVASCULAR SYSTEM > C07 BETA BLOCKING AGENTS > C07A BETA BLOCKING AGENTS > C07AA Beta blocking agents, non-selective > C07AA01 Alprenolol
- Drug groups > Cardiovascular agent > DG01466  Adrenergic receptor antagonist > DG01464  beta-Adrenergic receptor antagonist (Beta blocker) > DG00303  Alprenolol
- Drug groups > Cardiovascular agent > DG01653  Antiarrhythmics > DG01806  Class II antiarrhythmic agent > DG00303  Alprenolol
- Drug groups > Metabolizing enzyme substrate > DG01644  CYP2D6 substrate > DG00303  Alprenolol
- Target-based classification of drugs > G Protein-coupled receptors > Rhodopsin family > Adrenaline > ADRB
- Drugs listed in the Japanese Pharmacopoeia > Chemicals
- Drug metabolizing enzymes and transporters [br08309.html] > Drug metabolizing enzymes

Comment
- Propranolol derivative
- ATC code: C07AA01
- Chemical structure group: DG00303

Cross-references
- CAS: 13707-88-5
- PubChem: 7848245
- ChEBI: 31191
- LigandBox: D01182
- NIKKAJI: J280.755F
